Data on one enzyme class from the literature (BRENDA)
Reaction: xanthine + 2-oxoglutarate + O2 = Urate + succinate + CO2
Natural substrates and products in Aspergillus nidulans: xanthine + 2-oxoglutarate + O2 -> urate + succinate + CO2 [Cultrone 2005]
Substrates and products in Aspergillus nidulans: 9-methylxanthine + 2-oxoglutarate + O2 -> ? [Li 2008]; xanthine + 2-oxoglutarate + O2 -> urate + succinate + CO2 [Li 2008]; no activity with pyruvate, 2-oxobutyrate, phenyl pyruvate, and 4-hydroxyphenyl pyruvate [Montero-Moran 2007]; xanthine + 2-oxoadipate + O2 -> ? [Montero-Moran 2007]; xanthine + 2-oxoglutarate + O2 -> urate + succinate + CO2 (the enzyme is highly specific for xanthine. On the basis of the spectroscopic assay using standard conditions with 12 nM enzyme, no activity is detected when the enzyme is assayed with 0.08, 0.1, or 0.2 mM hypoxanthine, 1-methylxanthine, 3-methylxanthine, 7-methylxanthine, 9-methylxanthine, purine, 6-methylpurine, 2-hydroxypurine, 8-hydroxypurine, 2,8-dihydroxypurine, 2-hydroxy-6-methylpurine, allopurinol, allantoin, or adenosine diphosphate) [Montero-Moran 2007]
Metals and ions in Aspergillus nidulans: Fe2+ (non-heme mononuclear Fe(II) enzyme) [Li 2008]; Fe2+ (reqired. Half-maximal activity at 0.007 mM when the recombinant apoprotein isolated from the Escherichia coli is used) [Montero-Moran 2007]; Fe2+ (Fe2+-dependent enzyme) [Cultrone 2005]
Inhibitors (-) in Aspergillus nidulans: 6,8-dihydroxypurine (slow-binding competitive inhibitor) [Li 2008]; 6,8-dihydroxypurine (0.08 mM, 24% decrease in activity) [Montero-Moran 2007]; Co2+ (0.04 mM, about 65% inhibition) [Montero-Moran 2007]; Cu2+ (0.04 mM, complete inhibition) [Montero-Moran 2007]; Fe2+ (depending on the experimental conditions, Fe2+ concentrations of above 0.025 mM can lead to enzyme inhibition of the recombinant enzyme isolated from Escherichia coli, whereas the enzyme from Aspergillus nidulans is not inhibited at Fe2+ concentrations up to 0.080 mM) [Montero-Moran 2007]; Mn2+ (0.04 mM, about 80% inhibition) [Montero-Moran 2007]; N-oxalylglycine (competes with 2-oxoglutarate) [Montero-Moran 2007]; NaCl (0.5 M NaCl increases the Km of 2-oxoglutarate, increases the Km of xanthine and decreased the kcat) [Montero-Moran 2007]; Zn2+ (0.04 mM, complete inhibition) [Montero-Moran 2007]; EDTA [Cultrone 2005]
Ki in Aspergillus nidulans: 0.00012 mM for N-oxalylglycine (pH 7.4, 25°C) [Montero-Moran 2007]
KM in Aspergillus nidulans: 0.031 mM for 2-oxoglutarate (pH 7.4, 25°C, wild-type enzyme) [Li 2008]; 0.032 mM for 2-oxoglutarate (pH 7.4, 25°C, mutant enzyme K122A) [Li 2008]; 0.041 mM for 2-oxoglutarate (pH 7.4, 25°C, mutant enzyme E137A) [Li 2008]; 0.042 mM for 2-oxoglutarate (pH 7.4, 25°C, mutant enzyme Q356A) [Li 2008]; 0.045 mM for xanthine (pH 7.4, 25°C, wild-type enzyme) [Li 2008]; 0.047 mM for 2-oxoglutarate (pH 7.4, 25°C, mutant enzyme C357A) [Li 2008]; 0.048 mM for 2-oxoglutarate (pH 7.4, 25°C, mutant enzyme N358A) [Li 2008]; 0.053 mM for 2-oxoglutarate (pH 7.4, 25°C, mutant enzyme D138A) [Li 2008]; 0.057 mM for xanthine (pH 7.4, 25°C, mutant enzyme Q356A) [Li 2008]; 0.058 mM for xanthine (pH 7.4, 25°C, mutant enzyme C357A) [Li 2008]; 0.059 mM for 2-oxoglutarate (pH 7.4, 25°C, mutant enzyme Q101A) [Li 2008]; 0.069 mM for xanthine (pH 7.4, 25°C, mutant enzyme D138A) [Li 2008]; 0.071 mM for xanthine (pH 7.4, 25°C, mutant enzyme E137A) [Li 2008]; 0.088 mM for xanthine (pH 7.4, 25°C, mutant enzyme K122A) [Li 2008]; 0.122 mM for xanthine (pH 7.4, 25°C, mutant enzyme Q101A) [Li 2008]; 0.4 mM for 9-methylxanthine (pH 7.4, 25°C, wild-type enzyme) [Li 2008]; 0.55 mM for 9-methylxanthine (pH 7.4, 25°C, mutant enzyme C357A) [Li 2008]; 0.554 mM for xanthine (pH 7.4, 25°C, mutant enzyme N358A) [Li 2008]; 0.58 mM for 9-methylxanthine (pH 7.4, 25°C, mutant enzyme D138A) [Li 2008]; 0.68 mM for 9-methylxanthine (pH 7.4, 25°C, mutant enzyme Q356A) [Li 2008]; 0.78 mM for 9-methylxanthine (pH 7.4, 25°C, mutant enzyme Q101A) [Li 2008]; 0.88 mM for 9-methylxanthine (pH 7.4, 25°C, mutant enzyme K122A) [Li 2008]; 1 mM for 9-methylxanthine (pH 7.4, 25°C, mutant enzyme N358A) [Li 2008]; 1.09 mM for 9-methylxanthine (pH 7.4, 25°C, mutant enzyme E137A) [Li 2008]; 0.0311 mM for 2-oxoglutarate (25°C, pH 7.4, recombinant enzyme isolated from Escherichia coli) [Montero-Moran 2007]; 0.0452 mM for xanthine (25°C, pH 7.4, recombinant enzyme isolated from Escherichia coli) [Montero-Moran 2007]; 0.046 mM for xanthine (30°C, pH 7.4, enzyme isolated from Aspergillus nidulans) [Montero-Moran 2007]; 0.05 mM for 2-oxoglutarate (30°C, pH 7.4, enzyme isolated from Aspergillus nidulans) [Montero-Moran 2007]; 0.16 mM for 2-oxoadipate (25°C, pH 7.4, recombinant enzyme isolated from Escherichia coli) [Montero-Moran 2007]; for xanthine (KM-value determined in crude extract: 0.023 mM) [Cultrone 2005]; for 2-oxoglutarate (KM-value determined in crude extract: 0.05 mM) [Cultrone 2005]
kcat in Aspergillus nidulans: 0.66 s-1 for 9-methylxanthine (pH 7.4, 25°C, mutant enzyme Q101A) [Li 2008]; 1.26 s-1 for 9-methylxanthine (pH 7.4, 25°C, mutant enzyme N358A) [Li 2008]; 1.4 s-1 for 9-methylxanthine (pH 7.4, 25°C, mutant enzyme Q356A) [Li 2008]; 1.9 s-1 for 9-methylxanthine (pH 7.4, 25°C, mutant enzyme K122A) [Li 2008]; 2-8 s-1 for 2-oxoglutarate (pH 7.4, 25°C, mutant enzyme Q356A) [Li 2008]; 3-6 s-1 for xanthine (pH 7.4, 25°C, mutant enzyme Q101A) [Li 2008]; 3.8 s-1 for 9-methylxanthine (pH 7.4, 25°C, wild-type enzyme) [Li 2008]; 4.25 s-1 for 9-methylxanthine (pH 7.4, 25°C, mutant enzyme D138A) [Li 2008]; 4.5 s-1 for 9-methylxanthine (pH 7.4, 25°C, mutant enzyme C357A) [Li 2008]; 5.9 s-1 for 9-methylxanthine (pH 7.4, 25°C, mutant enzyme E137A) [Li 2008]; 17 s-1 for 2-oxoglutarate (pH 7.4, 25°C, mutant enzyme N358A) [Li 2008]; 19 s-1 for 2-oxoglutarate (pH 7.4, 25°C, mutant enzyme C357A) [Li 2008]; 21 s-1 for 2-oxoglutarate (pH 7.4, 25°C, mutant enzyme Q101A) [Li 2008]; 25 s-1 for 2-oxoglutarate (pH 7.4, 25°C, mutant enzyme D138A) [Li 2008]; 31 s-1 for 2-oxoglutarate (pH 7.4, 25°C, mutant enzyme E137A) [Li 2008]; 32 s-1 for xanthine (pH 7.4, 25°C, mutant enzyme C357A) [Li 2008]; 34 s-1 for xanthine (pH 7.4, 25°C, mutant enzyme D138A) [Li 2008]; 35 s-1 for xanthine (pH 7.4, 25°C, mutant enzyme Q356A) [Li 2008]; 38 s-1 for xanthine (pH 7.4, 25°C, mutant enzyme N358A) [Li 2008]; 40 s-1 for xanthine (pH 7.4, 25°C, mutant enzyme E137A) [Li 2008]; 42 s-1 for 2-oxoglutarate (pH 7.4, 25°C, mutant enzyme K122A) [Li 2008]; 60 s-1 for xanthine (pH 7.4, 25°C, mutant enzyme K122A) [Li 2008]; 67 s-1 for 2-oxoglutarate (pH 7.4, 25°C, wild-type enzyme) [Li 2008]; 72 s-1 for xanthine (pH 7.4, 25°C, wild-type enzyme) [Li 2008]; 7.6 s-1 for 2-oxoadipate (25°C, pH 7.4, recombinant enzyme isolated from Escherichia coli) [Montero-Moran 2007]; 15-30 s-1 for 2-oxoglutarate (30°C, pH 7.4, value depending on preparation, enzyme isolated from Aspergillus nidulans) [Montero-Moran 2007]; 15-30 s-1 for xanthine (30°C, pH 7.4, value depending on preparation, enzyme isolated from Aspergillus nidulans) [Montero-Moran 2007]; 66.5 s-1 for 2-oxoglutarate (25°C, pH 7.4, recombinant enzyme isolated from Escherichia coli) [Montero-Moran 2007]; 71.4 s-1 for xanthine (25°C, pH 7.4, recombinant enzyme isolated from Escherichia coli) [Montero-Moran 2007]
kcat/KM in Aspergillus nidulans: 70 mM-1 s-1 for xanthine (pH 7.4, 25°C, mutant enzyme N358A) [Li 2008]; 300 mM-1 s-1 for xanthine (pH 7.4, 25°C, mutant enzyme Q101A) [Li 2008]; 340 mM-1 s-1 for 2-oxoglutarate (pH 7.4, 25°C, mutant enzyme N358A) [Li 2008]; 360 mM-1 s-1 for 2-oxoglutarate (pH 7.4, 25°C, mutant enzyme Q101A) [Li 2008]; 400 mM-1 s-1 for 2-oxoglutarate (pH 7.4, 25°C, mutant enzyme C357A) [Li 2008]; 470 mM-1 s-1 for 2-oxoglutarate (pH 7.4, 25°C, mutant enzyme D138A) [Li 2008]; 490 mM-1 s-1 for xanthine (pH 7.4, 25°C, mutant enzyme D138A) [Li 2008]; 550 mM-1 s-1 for xanthine (pH 7.4, 25°C, mutant enzyme C357A) [Li 2008]; 560 mM-1 s-1 for xanthine (pH 7.4, 25°C, mutant enzyme E137A) [Li 2008]; 610 mM-1 s-1 for xanthine (pH 7.4, 25°C, mutant enzyme Q356A) [Li 2008]; 670 mM-1 s-1 for 2-oxoglutarate (pH 7.4, 25°C, mutant enzyme Q356A) [Li 2008]; 680 mM-1 s-1 for xanthine (pH 7.4, 25°C, mutant enzyme K122A) [Li 2008]; 760 mM-1 s-1 for 2-oxoglutarate (pH 7.4, 25°C, mutant enzyme E137A) [Li 2008]; 850 mM-1 s-1 for 9-methylxanthine (pH 7.4, 25°C, mutant enzyme Q101A) [Li 2008]; 1260 mM-1 s-1 for 9-methylxanthine (pH 7.4, 25°C, mutant enzyme N358A) [Li 2008]; 1310 mM-1 s-1 for 2-oxoglutarate (pH 7.4, 25°C, mutant enzyme K122A) [Li 2008]; 1600 mM-1 s-1 for xanthine (pH 7.4, 25°C, wild-type enzyme) [Li 2008]; 2050 mM-1 s-1 for 9-methylxanthine (pH 7.4, 25°C, mutant enzyme Q356A) [Li 2008]; 2160 mM-1 s-1 for 9-methylxanthine (pH 7.4, 25°C, mutant enzyme K122A) [Li 2008]; 2160 mM-1 s-1 for 2-oxoglutarate (pH 7.4, 25°C, wild-type enzyme) [Li 2008]; 5410 mM-1 s-1 for 9-methylxanthine (pH 7.4, 25°C, mutant enzyme E137A) [Li 2008]; 7330 mM-1 s-1 for 9-methylxanthine (pH 7.4, 25°C, mutant enzyme D138A) [Li 2008]; 8180 mM-1 s-1 for 9-methylxanthine (pH 7.4, 25°C, mutant enzyme C357A) [Li 2008]; 9500 mM-1 s-1 for 9-methylxanthine (pH 7.4, 25°C, wild-type enzyme) [Li 2008]
Source tissue in Aspergillus nidulans: mycelium [Montero-Moran 2007]
Post-translational modification in Aspergillus nidulans: glycoprotein (presence of O-glycosylation as well as N-glycosylation) [Montero-Moran 2007]
Variants in Aspergillus nidulans: C357A (enhanced activity towards 9-methylxanthine as compared to wild-type enzyme. Mutant enzyme is resistant rto thiol-specific reagents that inactivated wild-type enzyme. Elevated ferroxidase activity in the absence of substrates) [Li 2008]; D138A (enhanced activity towards 9-methylxanthine as compared to wild-type enzyme. Significant decrease in Ki(app) for 6,8-dihydroxypurine) [Li 2008]; D151A (inactive mutant enzyme) [Li 2008]; E137A (enhanced activity towards 9-methylxanthine as compared to wild-type enzyme. Significant decrease in Ki(app) for 6,8-dihydroxypurine) [Li 2008]; H149A (inactive mutant enzyme) [Li 2008]; H340A (mutant enzyme exhibits 0.17% of the wild-type enzyme activity) [Li 2008]; K122A (2fold increase in the Kd of 2-oxoglutarate compared to wild-type enzyme) [Li 2008]; N358A (23fold decrease in kcat/Km compared to wild-type enzyme. Significant decrease in Ki(app) for 6,8-dihydroxypurine) [Li 2008]; Q101A (elevated ferroxidase activity in the absence of substrates) [Li 2008]; Q356A (significant decrease in Ki(app) for 6,8-dihydroxypurine. Elevated ferroxidase activity in the absence of substrates) [Li 2008]
Subunits in Aspergillus nidulans: dodecamer (12 * 40000, SDS-PAGE) [Montero-Moran 2007]
Molecular weight in Aspergillus nidulans: 40000 Da (12 * 40000, SDS-PAGE) [Montero-Moran 2007]; 500000 Da (dodecamer, gel filtration) [Montero-Moran 2007]
pH optimum in Aspergillus nidulans: 7.4 (assay at) [Li 2008]; 7-8 (the recombinant enzyme isolated from Escherichia coli exhibits a narrow pH optimum of 7.0-8.0 with pH 7.4 yielding optimal activity for Tris, MOPS, MES, imidazole, and HEPES buffers) [Montero-Moran 2007]; 7 (enzyme isolated from Aspergillus nidulans) [Montero-Moran 2007]; 6.9 (assay at) [Cultrone 2005]
Temperature optimum in Aspergillus nidulans: 25 °C (assay at) [Li 2008]; 30 °C (assay at) [Cultrone 2005]
pH stability in Aspergillus nidulans: 7-11 (stable) [Montero-Moran 2007]
Storage in Aspergillus nidulans: -80°C, stable for at least 2 months [Montero-Moran 2007]; 4°C, stored in 100 mM Tris buffer (pH 7) containing 300 mM NaCl, 250 mM imidazole, 15% glycerol, and 0.005 mM Fe2+, concentrated enzyme is stable for at least 5 months [Montero-Moran 2007]; 4°C, stored in 100 mM Tris buffer (pH 8.0) containing 300 mM NaCl, 250 mM imidazole, 1 mM EDTA, and 15% glycerol, stable for at least 1 month [Montero-Moran 2007]
Cloning in Aspergillus nidulans: wild-type and mutant enzymes [Li 2008]; overproduction of His6-tagged enzyme in Aspergillus nidulans and Escherichia coli [Montero-Moran 2007]
Purification in Aspergillus nidulans: wild-type enzyme variants are purified from recombinant Escherichia coli cells [Li 2008]; purified from both the fungal mycelium and recombinant Escherichia coli cells [Montero-Moran 2007]
Substrates and products in Aspergillus oryzae: xanthine + 2-oxoglutarate + O2 -> urate + succinate + CO2 [Bocanegra-Jimenez 2021]
Inhibitors (-) in Aspergillus oryzae: NaCl (decrease of up to 46% in the relative activity in presence of 0.8 M NaCl) [Bocanegra-Jimenez 2021]
Subunits in Aspergillus oryzae: monomer (1 * 41720, calculated from sequence, 1 * 40000, SDS-PAGE) [Bocanegra-Jimenez 2021]
Molecular weight in Aspergillus oryzae: 40400 Da (dynamic light scattering) [Bocanegra-Jimenez 2021]
pH optimum in Aspergillus oryzae: 6.5 [Bocanegra-Jimenez 2021]
Temperature optimum in Aspergillus oryzae: 25 °C [Bocanegra-Jimenez 2021]
Thermal stability in Aspergillus oryzae: protein is stabilized in solution in the presence of either 600 microM xanthine, 1 M NaCl, 600 microM 2-oxoglutarate or 20% glycerol, which increases the melting temperature by 2, 4, 5 and 6 K, respectively [Bocanegra-Jimenez 2021]; 4-25 °C (stable within) [Bocanegra-Jimenez 2021]
Stability in Aspergillus oryzae: protein is stabilized in solution in the presence of either 600 microM xanthine, 1 M NaCl, 600 microM 2-oxoglutarate or 20% glycerol [Bocanegra-Jimenez 2021]
Cloning in Aspergillus oryzae: expression in Escherichia coli [Bocanegra-Jimenez 2021]
Purification in Aspergillus oryzae: recombinant protein, the nickel affinity purified protein is subjected to ion-exchange chromatography once the N-terminal 6XHis-tag has been successfully removed, followed by size-exclusion purification [Bocanegra-Jimenez 2021]
Substrates and products in Aspergillus oryzae ATCC 42149: xanthine + 2-oxoglutarate + O2 -> urate + succinate + CO2 [Bocanegra-Jimenez 2021]

Enzyme: EC 1.14.11.48: xanthine dioxygenase.
Class: Oxidoreductases > Acting on paired donors, with incorporation or reduction of molecular oxygen > With 2-oxoglutarate as one donor, and incorporation of one atom of oxygen into each donor
Synonyms: alpha-ketoglutarate-dependent xanthine hydroxylase, AO090001000152, TauD domain-containing protein, XanA, xanthine/alpha-ketoglutarate dioxygenase
Protein in Aspergillus nidulans: xanA (Q4QZZ9) [Li 2008, Cultrone 2005]; studied in [Montero-Moran 2007]
Names used in Aspergillus nidulans: XanA [Montero-Moran 2007, Cultrone 2005]; xanthine/alpha-ketoglutarate dioxygenase [Montero-Moran 2007]; alpha-ketoglutarate-dependent xanthine hydroxylase [Cultrone 2005]
Protein in Aspergillus oryzae: AO090001000152 (Q2UP14) [Bocanegra-Jimenez 2021]
Names used in Aspergillus oryzae: AO090001000152 [Bocanegra-Jimenez 2021]; TauD domain-containing protein [Bocanegra-Jimenez 2021]; XanA [Bocanegra-Jimenez 2021]
Protein in Aspergillus oryzae ATCC 42149: AO090001000152 (Q2UP14) [Bocanegra-Jimenez 2021]

References:
[Li 2008] Li, M.; Muller, T.A.; Fraser, B.A.; Hausinger, R.P. Characterization of active site variants of xanthine hydroxylase from Aspergillus nidulans (2008), Arch. Biochem. Biophys., 470, 44-53.
[Montero-Moran 2007] Montero-Moran, G.M.; Li, M.; Rendon-Huerta, E.; Jourdan, F.; Lowe, D.J.; Stumpff-Kane, A.W.; Feig, M.; Scazzocchio, C.; Hausinger, R.P. Purification and characterization of the FeII- and alpha-ketoglutarate-dependent xanthine hydroxylase from Aspergillus nidulans (2007), Biochemistry, 46, 5293-5304.
[Cultrone 2005] Cultrone, A.; Scazzocchio, C.; Rochet, M.; Montero-Moran, G.; Drevet, C.; Fernandez-Martin, R. Convergent evolution of hydroxylation mechanisms in the fungal kingdom: molybdenum cofactor-independent hydroxylation of xanthine via alpha-ketoglutarate-dependent dioxygenases (2005), Mol. Microbiol., 57, 276-290.
[Bocanegra-Jimenez 2021] Bocanegra-Jimenez, F.Y.; Montero-Moran, G.M.; Lara-Gonzalez, S. Purification and characterization of an FeII- and alpha-ketoglutarate-dependent xanthine hydroxylase from Aspergillus oryzae (2021), Protein Expr. Purif., 183, 105862 .